EC 2.7.8.23: carboxyvinyl-carboxyphosphonate phosphorylmutase (BRENDA)
KEGG pathways: Biosynthesis of secondary metabolites; Phosphonate and phosphinate metabolism
MetaCyc pathways: phosalacine biosynthesis; phosphinothricin tripeptide biosynthesis

Protein:
- no activity in Streptomyces hygroscopicus, Streptomyces hygroscopicus [Hidaka 1990a, Freeman 1992, Hidaka 1992, Pollack 1992]
- ATCC 21705; Streptomyces hygroscopicus [Pollack 1992]
- HP782 and mutant NP71; SF1293; Streptomyces hygroscopicus [Hidaka 1990a]
- HP782, HP5-29 and SF1293 mutant NP71; SF1293; Streptomyces hygroscopicus [Hidaka 1990b]
- SF1293; Streptomyces hygroscopicus SF1293, Streptomyces hygroscopicus [Hidaka 1990a, Hidaka 1990b, Hidaka 1990c]
- Q2QWN6; Oryza sativa, Oryza sativa Japonica Group [Chen 2013, Zhou 2019]

Natural substrates and products:
- 1-carboxyvinyl carboxyphosphonate -> 3-(hydrohydroxyphosphoryl)pyruvate + CO2; Oryza sativa [Chen 2013]
- carboxyphosphonoenolpyruvate -> (hydroxyphosphinyl)pyruvate + CO2; Streptomyces hygroscopicus, Streptomyces hygroscopicus SF1293 [Hidaka 1990c, Freeman 1992, Hidaka 1992]
- carboxyphosphonoenolpyruvate -> (hydroxyphosphinyl)pyruvate + CO2 (biosynthetic pathway that leads to the tripeptide antibiotic bialaphos, formation of one of the two C-P bonds in bialaphos); Streptomyces hygroscopicus, Streptomyces hygroscopicus SF1293 [Hidaka 1990a, Hidaka 1990b, Pollack 1992]
- carboxyphosphonoenolpyruvate -> (hydroxyphosphinyl)pyruvate + CO2 (first natural phosphinate); Streptomyces hygroscopicus, Streptomyces hygroscopicus SF1293 [Hidaka 1990a]

Substrates and products:
- carboxyphosphinopyruvate -> (hydroxyphosphinyl)pyruvate + CO2; Streptomyces hygroscopicus [Pollack 1992]
- carboxyphosphoenolpyruvate -> ?; Streptomyces hygroscopicus, Streptomyces hygroscopicus SF1293, Oryza sativa [Hidaka 1990b, Freeman 1992, Pollack 1992, Chen 2013]
- carboxyphosphonoenolpyruvate -> (hydroxyphosphinyl)pyruvate + CO2; Streptomyces hygroscopicus, Streptomyces hygroscopicus SF1293 [Hidaka 1990a, Pollack 1992]
- carboxyphosphonoenolpyruvate -> (hydroxyphosphinyl)pyruvate + CO2 (catalyzes the rearrangement of the carboxyphosphonogroup to form the C-P bond of phosphinopyruvate); Streptomyces hygroscopicus, Streptomyces hygroscopicus SF1293 [Hidaka 1990b]

Metals and ions:
- NaCl, KCl and NH4(SO4)2 up to 100 mM have no effect; Streptomyces hygroscopicus [Hidaka 1990b]
- Mg2+ (increases activity, 1-10 mM MgSO4, relative activity 250%); Streptomyces hygroscopicus [Hidaka 1990b]
- Mg2+ (reaction shows metal dependence); Streptomyces hygroscopicus [Pollack 1992]
- Mn2+ (1 mM MnSO4, relative activity 680%, 10 mM MnSO4, relative activity 600%); Streptomyces hygroscopicus [Hidaka 1990b]
- Mn2+ (increases activity, about 10times more active compared with the activity in presence of Mg2+); Streptomyces hygroscopicus [Pollack 1992]

Inhibitors (-):
- phosphoenolpyruvate shows almost no effect; Streptomyces hygroscopicus [Hidaka 1990c]
- EDTA (enzyme is inactive in presence of EDTA, but inhibition is completely relieved by addition of 1 mM MnSO4 or MgSO4); Streptomyces hygroscopicus [Hidaka 1990b]
- Phosphonopyruvate (5 mM, 50% inhibition); Streptomyces hygroscopicus [Hidaka 1990c]

KM:
- 0.0022 mM for carboxyphosphinopyruvate (pH 6.5, 30°C); Streptomyces hygroscopicus [Pollack 1992]
- 0.25 mM for carboxyphosphoenolpyruvate (pH 6.5, 27°C); Streptomyces hygroscopicus [Hidaka 1990b]
- 0.27 mM for carboxyphosphoenolpyruvate; Streptomyces hygroscopicus [Freeman 1992]
- 0.27 mM for carboxyphosphoenolpyruvate (pH 6.5, 30°C); Streptomyces hygroscopicus [Pollack 1992]

kcat:
- 0.00076 s-1 for carboxyphosphinopyruvate (pH 7.5, 30°C); Streptomyces hygroscopicus [Pollack 1992]
- 0.02 s-1 for carboxyphosphoenolpyruvate; Streptomyces hygroscopicus [Freeman 1992]
- 0.02 s-1 for carboxyphosphoenolpyruvate (pH 7.5, 30°C); Streptomyces hygroscopicus [Pollack 1992]

Specific activity:
- specific activity 217.0 U/mg of protein, one unit is the amount of enzyme required to produce 1micromol of bialaphos; Streptomyces hygroscopicus [Hidaka 1990b]
- specific activity 37.6 U/mg x 1000; Streptomyces hygroscopicus [Pollack 1992]

Function:
- physiological function (between a heat-tolerant strain (HTS) and heat-sensitive coisogenic rice strain (HSS), following short-term extreme high nighttime temperature stress at the first stage of seed ripening, 56 genes are differentially expressed. Unique SNPs located on the genes peroxidase precursor, glutathione S-transferase GSTU6, glycosyl hydrolases, carboxyvinylcarboxyphosphonate phosphorylmutase, and prolamin precursor PROLM3 are present in HTS but absent from HSS and show slight alterations in gene expression between HTS and HSS. Carboxyvinyl-carboxyphosphonate phosphorylmutase is downregulated 1.37fold in HTS but upregulated 7.50fold in HSS); Oryza sativa Japonica Group [Zhou 2019]
- physiological function (the enzyme plays a role that is related to the tillering regulation in rice); Oryza sativa [Chen 2013]

Expression:
- down-regulated (the mRNA level is down-regulated in the high-tillering d10 dwarf plants); Oryza sativa [Chen 2013]

Source tissue:
- basal node; Oryza sativa [Chen 2013]
- mycelium; Streptomyces hygroscopicus [Hidaka 1990b]

Subunits:
- x * 38000, calculated from amino acid sequence; Oryza sativa [Chen 2013]
- dimer (2 * 32000, homodimer, SDS-PAGE); Streptomyces hygroscopicus [Hidaka 1990b, Freeman 1992, Hidaka 1992]

Molecular weight:
- 32000 Da (2 * 32000, homodimer, SDS-PAGE); Streptomyces hygroscopicus [Hidaka 1990b, Freeman 1992, Hidaka 1992]
- 32700 Da (calculated from amino acid composition); Streptomyces hygroscopicus [Freeman 1992]
- 32800 Da (calculated from amino acid composition); Streptomyces hygroscopicus [Hidaka 1992]
- 38000 Da (x * 38000, calculated from amino acid sequence); Oryza sativa [Chen 2013]
- 56000 Da (gel filtration); Streptomyces hygroscopicus [Hidaka 1990b]

pH optimum:
- 6.5; Streptomyces hygroscopicus [Hidaka 1990b]

Temperature optimum:
- 35 °C; Streptomyces hygroscopicus [Hidaka 1990b]

pI:
- 6.1 (calculated from amino acid sequence); Oryza sativa [Chen 2013]

pH stability:
- 5.5-8 (stable in this range); Streptomyces hygroscopicus [Hidaka 1990b, Pollack 1992]

Storage:
- -20°C, 80% ammonium sulfate suspension, no loss of activity observed for 1 month; Streptomyces hygroscopicus [Hidaka 1990b]
- 4°C, 1 mg/ml in 50 mM MES buffer, pH 6.5, stable for 1 week; Streptomyces hygroscopicus [Hidaka 1990b]

Cloning:
- cloned and expressd at high levels in Escherichia coli; Streptomyces hygroscopicus [Freeman 1992]
- gene cloned from a subgenomic library cloned by colony hybridisation in Escherichia coli AG1, subcloned into vector pET11a and overexpressed in Escherichia coli BL21(DE3); Streptomyces hygroscopicus [Pollack 1992]
- mutant NP71 constructed by gene replacement technique; Streptomyces hygroscopicus [Hidaka 1990a, Hidaka 1990b]
- nucleotide sequence of gene isolated and cloned and expressed in Streptomyces lividans 66 using expression vector pIJ680; Streptomyces hygroscopicus [Hidaka 1992]

Application:
- agriculture (formation of one of the two C-P bonds in the tripeptide antibiotic bialaphos, a potent herbicide isolated from Streptomyces hygroscopicus SF1293, enzyme is produced in large amounts by high producer strain HP5-29, enzyme may contribute to improvement of bialphos production); Streptomyces hygroscopicus [Hidaka 1990a, Hidaka 1990b, Freeman 1992, Pollack 1992]

Names used:
- carboxyPEP mutase; Oryza sativa [Chen 2013]
- carboxyphosphoenolpyruvate mutase; Streptomyces hygroscopicus [Pollack 1992]
- CPEP mutase; Oryza sativa [Chen 2013]
- CPPM; Oryza sativa [Chen 2013]
- LOC_Os12g08760; Oryza sativa Japonica Group [Zhou 2019]

References:
[Hidaka 1990a] Hidaka, T.; Hara, O.; Imai, S.; Anzai, H.; Murakami, T.; Nakaoka, K.; Seto, H. Biochemical mechanism of C-P bond formation of bialaphos: use of gene manipulation for the analysis of the C-P bond formation step (1990), Agric. Biol. Chem., 54, 2121-2125.
[Hidaka 1990b] Hidaka, T.; Imai, S.; Hara, O.; Anzai, H.; Murakami, T.; Nagaoka, K.; Seto, H. Carboxyphosphoenolpyruvate phosphonomutase, a novel enzyme catalyzing C-P bond formation (1990), J. Bacteriol., 172, 3066-3072.
[Hidaka 1990c] Hidaka, T.; Seto, H. Comparison of two C-P bond-forming enzymes involved in the biosynthesis of bialaphos (1990), Agric. Biol. Chem., 54, 2467-2468.
[Freeman 1992] Freeman, S.; Pollack, S.J.; Knowles, J.R. Synthesis of the unusual metabolite carboxyphosphoenolpyruvate. Cloning and expression of carboxyphosphonoenolpyruvate mutase (1992), J. Am. Chem. Soc., 114, 377-378.
[Hidaka 1992] Hidaka, T.; Hidaka, M.; Uozumi, T.; Seto, H. Nucleotide sequence of a carboxyphosphoenolpyruvate phosphonomutase gene isolated from a bialaphos-producing organism, Streptomyces hygroscopicus, and its expression in Streptomyces lividans (1992), Mol. Gen. Genet., 233, 476-478.
[Pollack 1992] Pollack, S.J.; Freeman, S.; Pompliano, D.L.; Knowles, F.R. Cloning, overexpression and mechanistic studies of carboxyphosphoenolpyruvate mutase from Streptomyces hygroscopicus (1992), Eur. J. Biochem., 209, 735-743.
[Chen 2013] Chen, F.; Jiang, L.; Zheng, J.; Huang, R.; Wang, H.; Hong, Z.; Huang, Y. Identification of a co-segregative protein associated with the tillering trait in rice (Oryza sativa L.) (2013), Plant OMICS, 6, 36-45.
[Zhou 2019] Zhou, H.; Zhang, H.; Wang, Z.; He, C.; You, L.; Fu, D.; Song, J.; Huang, Y.; Liao, J. Discovery of unique single nucleotide polymorphisms in rice in response to high nighttime temperature stress using a hybrid sequencing strategy (2019), Environ. Exp. Bot., 162, 48-57 .